Type: stimulus
Organism: Homo sapiens

Targets:
[this stimulus] up-regulates F12 (indirect). NBK482253
[this stimulus] up-regulates F3 (indirect). PMID 32665005
[this stimulus] up-regulates VWF (indirect). NBK559062

Regulator: Blood vessel damage
Identifier: SIGNOR-ST26